Organisms with evidence: Arabidopsis thaliana
Source: MetaCyc

Reaction steps:
1. aldehydo-D-galacturonate <=> D-galactopyranuronate (spontaneous)
2. D-galactopyranuronate + ATP => H+ + α-D-galacturonate 1-phosphate + ADP (EC 2.7.1.44)
   enzyme: D-galacturonokinase, gene not recorded
3. H+ + α-D-galacturonate 1-phosphate + UTP <=> UDP-α-D-galacturonate + diphosphate
   enzyme: UDP-galacturonate pyrophosphorylase [Arabidopsis thaliana], encoded by AT5G52560 (At5g52560)
   enzyme: UDP-D-galacturonate pyrophosphorylase, gene not recorded

Genes (1): AT5G52560

The pathway described above is: UDP-α-D-galacturonate biosynthesis II (from D-galacturonate)

Identifier: PWY-4
Synonyms: UDP-α-D-galacturonate biosynthesis II (from D-galacturonate); UDP-D-galacturonate biosynthesis (salvage pathway); UDP-D-galacturonate biosynthesis II (from D-galacturonate)
Pathway class: UDP-sugar Biosynthesis
Linked pathways: UDP-α-D-galacturonate -> homogalacturonan biosynthesis
Expected taxonomic range: Viridiplantae; Bacteria
